# geranylgeranyl-diphosphate diphosphate-lyase (cyclizing)
KEGG reaction R02064

Equation
Geranylgeranyl diphosphate <=> Casbene + Diphosphate

Compounds
- Diphosphate (C00013, H4P2O7)
- Geranylgeranyl diphosphate (C00353, C20H36O7P2)
- Casbene (C01414, C20H32)

Substrate-product pairs
- Geranylgeranyl diphosphate / Casbene (RC00641)

Pathways
- Diterpenoid biosynthesis (map00904)
- Metabolic pathways (map01100)
- Biosynthesis of secondary metabolites (map01110)

Enzymes
- 4.6.1.8 Transferred to (EC 4.2.3.8)

Orthologs
- casbene synthase (K12929)

Cross-references
- RHEA: 14904
